a [28S-rRNA]-3'-adenosine-2',3'-cyclophosphate (cpd48443) in ModelSEED biochemistry

formula C10H10N5O9P2R, charge -2; SMILES *OP(=O)([O-])OC[C@H]1O[C@@H](n2cnc3c(N)ncnc32)[C@@H]2OP(=O)([O-])O[C@@H]21

Synonyms: a 2',3'-cyclic-phosphate-terminated RNA; an RNA terminal-2',3'-cyclic-phosphate; an [oligo-ribonucleotide RNA]-2',3' -cyclic nucleotide phosphate

MetaCyc 28S-rRNA-3-Adenosine-23-Cyclophosphate

Formed in:
- a [28S-rRNA] containing guanosine-adenosine pair <=> a [28S-rRNA]-3'-adenosine-2',3'-cyclophosphate + a 5'-hydroxy-guanosine-3'-[28S-rRNA] (rxn58587)
Consumed in:
- H2O + a [28S-rRNA]-3'-adenosine-2',3'-cyclophosphate <=> H+ + a [28S-rRNA]-3'-adenosine-3'-phosphate (rxn59142)